Subunit: ASPH
Organism: Homo sapiens

Complexes listed under this subunit:
RYR1, CASQ1, ASPH, TRDN [KEGG-MEDICUS]